Natural Composition and Biosynthetic Pathways of Alkaloids in Medicinal Dendrobium Species
Natural Composition and Biosynthetic Pathways of Alkaloids in Medicinal Dendrobium Species. Cheng Song, et al. Front Plant Sci. 2022;13:850949. PMC9121007, F2

A plausible biosynthesis pathway of sesquiterpene alkaloids. The dashed box represents the putative enzymes. The dashed arrow represents the speculated pathway. Acetyl-CoA acetyltransferase (AACT), HMG-CoA synthase (HMGS), HMG-CoA reductase (HMGR), mevalonate kinase (MK), phosphomevalonate kinase (PMK), mevalonate diphosphate decarboxylase (MPDC), 1-deoxy-D-xylulose 5-phosphate reductoisomerase (DXR), 2-C-methyl-D-erythritol 4-phosphate cytidylyltransferase (MCT), 4-diphosphocytidyl-2-C-methyl-D-erythritol kinase (CMK), 2-C-methyl-D-erythritol 2,4-cyclodiphosphate synthase (MDS), 4-hydroxy-3-methylbut-2-enyl diphosphate synthase (HDS), 4-hydroxy-3-methylbut-2-enyl diphosphate reductase (HDR), isopentenyl pyrophosphate: dimethylallyl pyrophosphate isomerase (IPPI), farnesyl diphosphate synthase (FPPS), sesquiterpene synthase (SES), germacradiene synthase (GS). SES catalyzes the formation of the precursor 2-trans-6-trans-farnesol by 2-trans-6-trans-farnesyl diphosphate.

Candidate Mus musculus genes, from OCR of the figure and alias matching: Om, oh, H20, gs, Gs
